MNXR165332: medium-chain acyl-CoA dehydrogenase

Reaction: octadecanoyl-CoA + an oxidized electron-transfer flavoprotein = (2E)-octadecenoyl-CoA + a reduced electron-transfer flavoprotein
Not balanced or not checked.
Compounds:
- octadecanoyl-CoA (MNXM1104352; chebi:57394), C39H66N7O17P3S, charge -4, SMILES CCCCCCCCCCCCCCCCCC(=O)SCCNC(=O)CCNC(=O)[C@H](O)C(C)(C)COP(=O)([O-])OP(=O)([O-])OC[C@H]1O[C@@H](N2C=NC3=C2N=CN=C3N)[C@H](O)[C@@H]1OP(=O)([O-])[O-]
- an oxidized electron-transfer flavoprotein (MNXM53428; metacycM:ETF-Oxidized), C13H10N4O2*, charge -1, SMILES [*]CN1C2=CC(C)=C(C)C=C2N=C2C(=O)[N-]C(=O)N=C21
- (2E)-octadecenoyl-CoA (MNXM1104783; chebi:71412), C39H64N7O17P3S, charge -4, SMILES CCCCCCCCCCCCCCC/C=C/C(=O)SCCNC(=O)CCNC(=O)[C@H](O)C(C)(C)COP(=O)([O-])OP(=O)([O-])OC[C@H]1O[C@@H](N2C=NC3=C2N=CN=C3N)[C@H](O)[C@@H]1OP(=O)([O-])[O-]
- a reduced electron-transfer flavoprotein (MNXM2229; metacycM:ETF-Reduced), C13H13N4O2*, charge 0, SMILES [*]CN1C2=C(C=C(C)C(C)=C2)NC2=C1NC(=O)NC2=O
EC numbers: 1.3.8.7 (medium-chain acyl-CoA dehydrogenase)

The same reaction in each source database:
- MetaCyc RXN1G01-40: stearoyl-CoA + an oxidized electron-transfer flavoprotein + H+ => (2E)-octadec-2-enoyl-CoA + a reduced electron-transfer flavoprotein
